MNXR188796: RE3237

Reaction: (15Z)-tetracosenoyl-CoA (MNXM1103643) + H2O (WATER) = (15Z)-tetracosenoate (MNXM1108399) + H(+) (MNXM1) + CoA (MNXM727276)
Mass and charge balanced.
Compounds:
- (15Z)-tetracosenoyl-CoA (MNXM1103643; chebi:74128), C45H76N7O17P3S, charge -4, SMILES CCCCCCCC/C=C\CCCCCCCCCCCCCC(=O)SCCNC(=O)CCNC(=O)[C@H](O)C(C)(C)COP(=O)([O-])OP(=O)([O-])OC[C@H]1O[C@@H](N2C=NC3=C2N=CN=C3N)[C@H](O)[C@@H]1OP(=O)([O-])[O-]
- H2O (WATER; mnx:WATER), H2O, charge 0, SMILES [H]O[H]
- (15Z)-tetracosenoate (MNXM1108399; chebi:32392), C24H45O2, charge -1, SMILES CCCCCCCC/C=C\CCCCCCCCCCCCCC(=O)[O-]
- H(+) (MNXM1; mnx:PROTON), H, charge 1, SMILES [H+]
- CoA (MNXM727276; chebi:57287), C21H32N7O16P3S, charge -4, SMILES CC(C)(COP(=O)([O-])OP(=O)([O-])OC[C@H]1O[C@@H](N2C=NC3=C2N=CN=C3N)[C@H](O)[C@@H]1OP(=O)([O-])[O-])[C@@H](O)C(=O)NCCC(=O)NCCS
EC numbers: 3.1.2.-

The same reaction in each source database:
- BiGG RE3237C (RE3237): Coenzyme A + H+ + Nervonic acid = H2O H2O + Nervonyl coenzyme A
- KEGG R08188: Tetracosenoyl-CoA + H2O <=> CoA + (15Z)-Tetracosenoic acid
- ModelSEED rxn11723 (R08188): H2O + Nervonoyl-CoA = CoA + H+ + Nervonic acid
- VMH RE3237C: Water + nervonyl coenzyme A => h + Coenzyme A + nervonate
